Glycerol fermentation in Geobacillus stearothermophilus (Bacillus stearothermophilus)

Class: Polyol metabolism

Sub-pathway: glycerone phosphate from glycerol (oxidative route)
Step 1 of 2: Glycerol dehydrogenase, gene gldA, UniProt P32816, EC 1.1.1.6
  glycerol + NAD(+) = dihydroxyacetone + NADH + H(+) [RHEA:13769] PMID:2493267
  hydroxyacetone + NADH + H(+) = (S)-propane-1,2-diol + NAD(+) [RHEA:28667] PMID:2493267
  Cofactors: Zn(2+)
